Reaction: Lipoprotein acylated C181 + 2-Acyl-sn-glycero-3-phosphoethanolamine (n-C18:1) = Phosphatidylethanolamine (dioctadec-11-enoyl, n-C18:1) + apolipoprotein
Not balanced or not checked.

The same reaction in each source database:
- BiGG: 2-Acyl-sn-glycero-3-phosphoethanolamine (n-C18:1) + Lipoprotein acylated  C181 = Applipoprotein + Phosphatidylethanolamine (dioctadec-11-enoyl, n-C18:1)

Names: Apolipoprotein N acyltransferase phosphatidylethanolamine periplasm

Source identifiers: BiGG ALPATE181pp
MetaNetX MNXR154595
